Organism: Arabidopsis thaliana
Source: PlantGSEA

Genes (23):
GTR2 WRKY40 WRKY48 AT1G55450 TET8 WRKY33 NHL3 ATRER1C1 STZ UCC3 XTH24 UCP5 AT1G18740 AGP15 SZF1 AT5G54145 TCH3 STN8 SRO5 CAF1a DIC2 AT3G56880 AT1G27100

Gene set: CHEN_ALLOS-UP_MET1A-DN
Downregulated in allos but upregulated in met1 microarray (TableS6 PubmedID:18430920)
Collection: Literature
